# cg2737 regulon

Organism: Corynebacterium glutamicum ATCC 13032
Source: Abasy Atlas

Repressed targets (4):
- cg0957, fatty acid synthase: strong evidence
- cg0802, biotin carboxylase and biotin carboxyl carrier protein: strong evidence
- dtsR1 (cg0812), acetyl/propionyl-COA carboxylase subunit beta: strong evidence
- cg2743, fatty acid synthase: strong evidence
